Pathway figure: Regulatory changes in monolignol biosynthetic pathway during stem bending process
Paper: Transcriptome profiling of Gerbera hybrida reveals that stem bending is caused by water stress and regulation of abscisic acid. Yafei Ge, et al. BMC Genomics. 2019;20:600. PMC6647082, F9

Caption: Regulatory changes in monolignol biosynthetic pathway during stem bending process. The enzymes are listed as follows: PAL, C4H (cinnamate 4-hydroxylase), 4CL, HCT, C3’H, CCoAOMT, CCR, CAD, F5H, COMT (caffeic acid 3-O-methyltransferase), PER, and LAC (laccase). DEGs with |log2FC| ≥ 1 at least at one stage and FDR ≤ 0.05 are included. Black, genes involved in the pathway but undetectable in our data; orange, some of the genes up-regulated and the others down-regulated; green, down-regulated genes. Numbers in brackets represent numbers of DEGs. The monolignol biosynthetic pathway refers to pathway mentioned by Zhao and Dixon []
